2-[2-(4-Pyridinyl)-1-butenyl]phenol
KEGG compound C15043

Properties
Formula: C15H15NO
Exact mass: 225.1154
Mol weight: 225.2857

Cross-references
PubChem: 17396040
ChEBI: 79563
NIKKAJI: J2.791.766F
